Curated chemical-gene interactions, Comparative Toxicogenomics Database
Organism: Mus musculus

Interactions in context:
- the compound binds to and results in increased activity of HCAR2 protein (PMID 20184326)
- [the compound binds to and results in increased activity of HCAR2 protein] which results in decreased abundance of Fatty Acids, Nonesterified (PMID 20184326)

Compound: MK 6892 (MeSH C549062)
